Regulated entity: cysteine
Type: small molecule
Organism: Homo sapiens
Identifier: CHEBI:15356

Curated causal relations that act on it:
1. CARS1 (Cysteine--tRNA ligase, cytoplasmic) down-regulates the quantity of cysteine (small molecule) by chemical modification.
  Evidence (PMID 11347887; Homo sapiens): Cysteinyl-tRNA synthetase catalyzes the addition of cysteine to its cognate tRNA. Here we report the isolation of a fulllength cDNA that encodes a protein of 748 amino acids. The predicted protein sequence shows considerable similarity to other eukaryotic cysteinyltRNA synthetases in the carboxylterminus. Expression of the fulllength and alternative forms of the enzyme in E. coli generated functional proteins that were active in aminoacylation of human cytoplasmic tRNA with cysteine.